EGFL7 (EGF-like-domain, multiple 7)
Signalling relations curated in SPIKE. Organism: Homo sapiens.

- Interacts with: CSRP1 (IP) [PMID 16713569]; COMP (IP) [PMID 16713569]; ERP44 (IP) [PMID 16713569]; PDLIM7 (Y2H) [PMID 17446270]; LIMS1 (IP) [PMID 16713569]; LOXL2 [PMID 18497746]; GFI1B (IP) [PMID 16713569]